Organism: Escherichia coli K-12
EC: 3.2.1.28

Reactions catalysed
α,α-trehalose + Water => α-D-Glucose + β-D-Glucose

Function
Involved in catalytic activity. Hydrolyzes trehalose to glucose. Could be involved, in cells returning to low osmolarity conditions, in the utilization of the accumulated cytoplasmic trehalose, which was synthesized in response to high osmolarity.

Enzyme or complex: cytoplasmic trehalase (Cytoplasmic trehalase, treF, UniProt P62601)